EC 4.1.2.27: sphinganine-1-phosphate aldolase (BRENDA) (part 2 of 4)
Reaction: sphinganine 1-phosphate = Phosphoethanolamine + palmitaldehyde

Colie, S.; Codogno, P.; Levade, T.; Andrieu-Abadie, N. Regulation of cell death by sphingosine 1-phosphate lyase (2010), Autophagy, 6, 426-427.
Organisms: Mus musculus
Function: physiological function (complete loss of SPL activity leads to upregulation of the antiapoptotic proteins Bcl-2 and Bcl-xL and consequently protects against apoptosis induced by chemotherapy and nutrient starvation but not against autophagy. Disruption of the gene encoding SPL is accompanied by concomitant accumulation of sphingosine and ceramide. SPL deficiency blocks the apoptotic cascade upstream of mitochondrial damage and leads to upregulation of the antiapoptotic proteins Bcl-2 and Bcl-xL without affecting the levels of the proapoptotic members Bax and Bid. Whereas starvation-induced apoptosis is reduced in Sgpl1-/- compared to Sgpl1+/+ cells, autophagy is similar in both cell types)
Source tissue: embryo
Application: medicine (complete loss of SPL activity leads to upregulation of the antiapoptotic proteins Bcl-2 and Bcl-xL and consequently protects against apoptosis induced by chemotherapy and nutrient starvation but not against autophagy)

Bandhuvula, P.; Li, Z.; Bittman, R.; Saba, J.D. Sphingosine 1-phosphate lyase enzyme assay using a BODIPY-labeled substrate (2009), Biochem. Biophys. Res. Commun., 380, 366-370.
Organisms: Homo sapiens
Substrates and products: 4,4-difluoro-4-bora-3a,4a-diaza-s-indacene-labeled sphinganine 1-phosphate -> phosphoethanolamine + 4,4-difluoro-4-bora-3a,4a-diaza-s-indacene-labeled palmitaldehyde (i.e. BODIPY-label, allows fluorescent product detection by HPLC; product: major aldehyde product is confirmed by reaction with 2,4-dinitrophenylhydrazine)
KM: 0.035 mM for 4,4-difluoro-4-bora-3a,4a-diaza-s-indacene-labeled sphinganine 1-phosphate (37°C)
Cloning: expression in HEK-293 cell
Application: analysis (use of BODIPY-labeled sphinganine substrate, allows fluorescent product detection by HPLC. The reaction is linear over a 30 min time period)

Dunlap, K.A.; Kwak, H.I.; Burghardt, R.C.; Bazer, F.W.; Magness, R.R.; Johnson, G.A.; Bayless, K.J. The sphingosine 1-phosphate (S1P) signaling pathway is regulated during pregnancy in sheep (2010), Biol. Reprod., 82, 876-887.
Organisms: Ovis aries
Source tissue: uterus (spingosine 1-phosphate lyase is modestly expressed at day 20 of pregnancy antd then decreases. In contrast, sphingosine 1-phosphate receptor mRNA increases in endometrium and caruncular stroma of the gravid uterine horn)

Claas, R.F.; ter Braak, M.; Hegen, B.; Hardel, V.; Angioni, C.; Schmidt, H.; Jakobs, K.H.; Van Veldhoven, P.P.; zu Heringdorf, D.M. Enhanced Ca2+ storage in sphingosine-1-phosphate lyase-deficient fibroblasts (2010), Cell. Signal., 22, 476-483.
Organisms: Mus musculus
Function: physiological function (in mouse embryonic fibroblasts deficient in S1P lyase, sphingosine 1-phosphate and sphingosine concentrations are elevated about 6fold and 2fold, respectively. Resting intracellular Ca2+ is elevated and agonist-induced intracellular Ca2+ increases are augmented in S1P lyase-deficient cells both in the presence and absence of extracellular Ca2+. Intracellular Ca2+ increases and Ca2+ mobilization induced by the SERCA inhibitor, thapsigargin, are augmented. At least two cell types can be distinguished, one with a rapid and transient intracellular Ca2+-increase and the other with a slower and prolonged intracellular Ca2+ elevation upon stimulation with thapsigargin. Intracellular Ca2+ increases upon thapsigargin stimulation, reflecting overall Ca2+ release, by more than 50% in both rapidly and slowly responding S1P lyase-deficient cells)
Source tissue: embryo (embryonic fibroblast); fibroblast (embryonic fibroblast)

Ling, B.; Chen, L.; Alcorn, J.; Ma, B.; Yang, J. Sphingosine-1-phosphate: a potential therapeutic agent against human breast cancer (2009), Invest. New Drugs, 29, 396-399.
Organisms: Homo sapiens
Protein: breast cancer patient
Expression: up-regulated (mRNA expression for both sphingosine kinase and sphingosine 1-phosphate lyase are up-regulated throughout all four stages in human breast cancer patients. Exogenous administration of S1P produces a bell-shaped dose response for apoptosis in normal mammary gland MCF12A cells but a sigmoid-shaped apoptotic response in breast cancer MCF7 cells. Co-administration of S1P enhances the cytotoxicity of anticancer drug docetaxel against MCF7 cells)
Application: medicine (mRNA expression for both sphingosine kinase and sphingosine 1-phosphate lyase are up-regulated throughout all four stages in human breast cancer patients)

Hagen, N.; Van Veldhoven, P.P.; Proia, R.L.; Park, H.; Merrill, A.H.; van Echten-Deckert, G. Subcellular origin of sphingosine 1-phosphate is essential for its toxic effect in lyase-deficient neurons (2009), J. Biol. Chem., 284, 11346-11353.
Organisms: Mus musculus
Function: physiological function (incubation of lyase-deficient neurons with either sphingosine or S1P results in a similar elevation in cellular S1P, but only S1P addition to the culture medium induces apoptosis. This is not due to S1P acting on the S1P receptor but to hydrolysis of S1P to sphingosine that is phosphorylated by the cells. Although the cells produce S1P from both exogenously added sphingosine as well as sphingosine derived from exogenous S1P, the S1P from these two sources are not equivalent, because the former is primarily produced by SK1, whereas the latter is mainly formed by sphingosine kinase-2)
Source tissue: cerebellum (cerebellar granule cells)
Application: medicine (incubation of lyase-deficient neurons with either sphingosine or S1P results in a similar elevation in cellular S1P, but only S1P addition to the culture medium induces apoptosis. This is not due to S1P acting on the S1P receptor but to hydrolysis of S1P to sphingosine that is phosphorylated by the cells. Although the cells produce S1P from both exogenously added sphingosine as well as sphingosine derived from exogenous S1P, the S1P from these two sources are not equivalent, because the former is primarily produced by SK1, whereas the latter is mainly formed by sphingosine kinase-2)

Bektas, M.; Allende, M.L.; Lee, B.G.; Chen, W.; Amar, M.J.; Remaley, A.T.; Saba, J.D.; Proia, R.L. Sphingosine 1-phosphate lyase deficiency disrupts lipid homeostasis in liver (2010), J. Biol. Chem., 285, 10880-10889.
Organisms: Mus musculus
Function: physiological function (in mice with an inactive S1P lyase gene, in addition to the expected increase of sphingoid base phosphates, other sphingolipids including sphingosine, ceramide, and sphingomyelin are substantially elevated in the serum and/or liver. The S1P lyase deficiency results in changes in the levels of serum and liver lipids not directly within the sphingolipid pathway, including phospholipids, triacyglycerol, diacylglycerol, and cholesterol. Lipids in serum and lipid storage are elevated in liver, but adiposity is reduced in the S1P lyase-deficient mice. The S1P lyase deficiency causes widespread changes in the expression pattern of lipid metabolism genes, with a significant increase in the expression of PPAR, a master transcriptional regulator of lipid metabolism. The mRNA expression of the genes encoding the sphingosine kinases and S1P phosphatases, which directly control the levels of S1P, are not significantly changed in liver of the S1P lyase-deficient mice)

Weber, C.; Krueger, A.; Muenk, A.; Bode, C.; Van Veldhoven, P.P.; Graeler, M.H. Discontinued postnatal thymocyte development in sphingosine 1-phosphate-lyase-deficient mice (2009), J. Immunol., 183, 4292-4301.
Organisms: Mus musculus
Function: physiological function (thymocyte development in SGPL1-deficient mice which exhibit postnatal discontinuation of early thymocytopoies is starting at 2 weeks after birth. SGPL-/- thymi show a loss of developing thymocytes in the thymic cortex between 2 and 4 weeks of age, whereas mature thymocytes accumulate in the medulla. Increased ceramide levels in the thymus of SGPL1-/- mice abrogates thymic development postnatally by enhanced thymocyte apoptosis and depletion of thymic ETP. Potentially therapeutic immunosuppression by SGPL1 inhibition should benefit from monitoring ceramides to prevent their increase to apoptosis-inducing levels)
Application: medicine (thymocyte development in SGPL1-deficient mice which exhibit postnatal discontinuation of early thymocytopoies is starting at 2 weeks after birth. SGPL-/- thymi show a loss of developing thymocytes in the thymic cortex between 2 and 4 weeks of age, whereas mature thymocytes accumulate in the medulla. Increased ceramide levels in the thymus of SGPL1-/- mice abrogates thymic development postnatally by enhanced thymocyte apoptosis and depletion of thymic ETP. Potentially therapeutic immunosuppression by SGPL1 inhibition should benefit from monitoring ceramides to prevent their increase to apoptosis-inducing levels)

Bagdanoff, J.T.; Donoviel, M.S.; Nouraldeen, A.; Tarver, J.; Fu, Q.; Carlsen, M.; Jessop, T.C.; Zhang, H.; Hazelwood, J.; Nguyen, H.; Baugh, S.D.; Gardyan, M.; Terranova, K.M.; Barbosa, J.; Yan, J.; Bednarz, M.; Layek, S.; Courtney, L.F.; Taylor, J.; Digeorge-Foushee, A.M.; Gopinathan, S.; Bruce, D.; Smi, S.m.i.t. Inhibition of sphingosine-1-phosphate lyase for the treatment of autoimmune disorders (2009), J. Med. Chem., 52, 3941-3953.
Organisms: Mus musculus
Inhibitors (-): (1R,2S,3R)-1-(1H,1'H-2,2'-biimidazol-4-yl)butane-1,2,3,4-tetraol (inhibitory to sphinganine 1-phosphate lyase. 53% decrease in circulating lymphocytes after 30 mg/kg oral dose); (1R,2S,3R)-1-(2-(1-benzyl-1H-1,2,4-triazol-3-yl)-1H-imidazol-4-yl)butane-1,2,3,4-tetraol (inhibitory to sphinganine 1-phosphate lyase. 41% decrease in circulating lymphocytes after 30 mg/kg oral dose); (1R,2S,3R)-1-(2-(thiazol-4-yl)-1H-imidazol-4-yl)butane-1,2,3,4-tetraol (inhibitory to sphinganine 1-phosphate lyase. 33% decrease in circulating lymphocytes after 30 mg/kg oral dose); 1-(4-((1R,2S,3R)-1,2,3,4-tetrahydroxybutyl)-1H-imidazol-2-yl)ethanone (inhibitory to sphinganine 1-phosphate lyase. 25% decrease in circulating lymphocytes after 30 mg/kg oral dose)
Source tissue: spleen

Vogel, P.; Donoviel, M.S.; Read, R.; Hansen, G.M.; Hazlewood, J.; Anderson, S.J.; Sun, W.; Swaffield, J.; Oravecz, T. Incomplete inhibition of sphingosine 1-phosphate lyase modulates immune system function yet prevents early lethality and non-lymphoid lesions (2009), PLoS ONE, 4, e4112.
Organisms: Homo sapiens, Mus musculus
Protein: Sgpl1 (Q8R0X7) [Mus musculus]
Function: physiological function (all S1PL-deficient genetic models used display lymphopenia, with sequestration of mature T-cells in the thymus and lymph nodes. In addition to the lymphoid phenotypes, S1PL KO mice also develop myeloid cell hyperplasia and significant lesions in the lung, heart, urinary tract, and bone, and have a markedly reduced life span. Complete absence of S1PL affects both maturation/development and egress of mature T cells from the thymus, whereas low level S1PL activity affects T-cell egress more than differentiation) [Homo sapiens, Mus musculus]
Cloning: expression in Mus musculus [Homo sapiens]
Application: medicine (all S1PL-deficient genetic models used display lymphopenia, with sequestration of mature T-cells in the thymus and lymph nodes. In addition to the lymphoid phenotypes, S1PL KO mice also develop myeloid cell hyperplasia and significant lesions in the lung, heart, urinary tract, and bone, and have a markedly reduced life span. Complete absence of S1PL affects both maturation/development and egress of mature T cells from the thymus, whereas low level S1PL activity affects T-cell egress more than differentiation) [Mus musculus]; medicine (humanized knock-in mice harboring one allele such as S1PLH/- or two alleles such as S1PLH/H of human S1PL express less than 10 and 20% of normal S1PL activity, respectively. This partial restoration of S1PL activity is sufficient to fully protect both humanized mouse lines from the lethal non-lymphoid lesions that develop in S1PL-/- mice, but fails to restore normal T-cell development and trafficking. The complete absence of S1PL affects both maturation/development and egress of mature T-cells from the thymus, whereas low level S1PL activity affects T-cell egress more than differentiation) [Homo sapiens]

Yu, X.Q.; Kramer, J.; Moran, L.; ONeill, E.; Nouraldeen, A.; Oravecz, T.; Wilson, A.G. Pharmacokinetic/pharmacodynamic modelling of 2-acetyl-4(5)-tetrahydroxybutyl imidazole-induced peripheral lymphocyte sequestration through increasing lymphoid sphingosine 1-phosphate (2010), Xenobiotica, 40, 350-356.
Organisms: Rattus norvegicus
Inhibitors (-): 2-acetyl-4(5)-tetrahydroxybutyl imidazole (inhibitory. Following the oral administration of 10 and 100 mg/kg 2-acetyl-4(5)-tetrahydroxybutyl imidazole to male rats, 2-acetyl-4(5)-tetrahydroxybutyl imidazole is rapidly absorbed and reaches a plasma peak level at 1 h post-dosing. Splenic S1P increases and reaches the peak level at 24 h. Blood lymphocyte count decreases as the splenic S1P level increases. 2-Acetyl-4(5)-tetrahydroxybutyl imidazole plasma concentration is linked to splenic S1P concentration using an indirect model incorporated with a four-step signal transduction model. In turn, the S1P level is directly coupled with blood lymphocyte number)
Application: medicine (following the oral administration of 10 and 100 mg/kg 2-acetyl-4(5)-tetrahydroxybutyl imidazole to male rats, 2-acetyl-4(5)-tetrahydroxybutyl imidazole is rapidly absorbed and reaches a plasma peak level at 1 h post-dosing. Splenic S1P increases and reaches the peak level at 24 h. Blood lymphocyte count decreases as the splenic S1P level increases. 2-Acetyl-4(5)-tetrahydroxybutyl imidazole plasma concentration is linked to splenic S1P concentration using an indirect model incorporated with a four-step signal transduction model. In turn, the S1P level is directly coupled with blood lymphocyte number)

Serra, M.; Saba, J. Sphingosine 1-phosphate lyase, a key regulator of sphingosine 1-phosphate signaling and function (2010), Adv. Enzyme Regul., 50, 349-362.
Organisms: Homo sapiens, Rattus norvegicus, Mus musculus
Protein: Sgpl1 (Q8R0X7) [Mus musculus]
Substrates and products: 7-nitrobenz-2-oxa-1,3-diazole-sphingosine 1-phosphate -> phosphoethanolamine + 7-nitrobenz-2-oxa-1,3-diazole-hexadec-2-enal [Homo sapiens, Rattus norvegicus, Mus musculus]; boron dipyrromethene difluoride-sphingosine 1-phosphate -> phosphoethanolamine + boron dipyrromethene difluoride-hexadec-2-enal [Homo sapiens, Rattus norvegicus, Mus musculus]; D-(+)-erythro-sphingosine 1-phosphate => phosphoethanolamine + (2E)-hexadecenal [Homo sapiens, Rattus norvegicus, Mus musculus]; umbelliferone-labled sphinganine 1-phosphate -> phosphoethanolamine + 3-[(2-oxo-2H-chromen-7-yl)oxy]propanal [Homo sapiens, Rattus norvegicus, Mus musculus]
Cofactors: pyridoxal 5'-phosphate dependent on [Homo sapiens, Rattus norvegicus, Mus musculus]
Inhibitors (-): 1-desoxysphinganine 1-phosphonate competitive inhibitor [Homo sapiens, Mus musculus, Rattus norvegicus]; 2-acetyl-4-(1R,2S,3R,4-tetrahydroxybutyl)-imidazole [Homo sapiens, Mus musculus, Rattus norvegicus]; 2-vinyl dihydrosphingosine [Homo sapiens, Mus musculus, Rattus norvegicus]; 4'-deoxypyridoxine a pyridoxal 5'-phosphate analog [Homo sapiens, Mus musculus]; 4'-deoxypyridoxine a pyridoxal 5’-phosphate analog [Rattus norvegicus]; N-[(1R,2S)-2-hydroxy-1-hydroxymethyl-2-(2-tridecyl-1-cyclopentenyl)ethyl]octanamide [Homo sapiens, Mus musculus, Rattus norvegicus]; [2-amino-2[2-(4-octylphenyl)ethyl]-3-hydroxypropyl]dihydrogen phosphate [Homo sapiens, Mus musculus, Rattus norvegicus]
Function: physiological function SPL is the final enzyme in the sphingolipid degradative pathway and an important regulator of sphingosine 1-phosphate as well as the levels of other sphingolipid intermediates which influence various aspects of cell growth, proliferation and death. SPL is necessary for maintaining lipid homeostasis and appropriate cell fate responses. SPL serves as a therapeutic target for immune modulation [Homo sapiens, Rattus norvegicus, Mus musculus]
Localisation: microsome [Rattus norvegicus]; mitochondrial membrane [Homo sapiens, Mus musculus]
Source tissue: brain low expression [Mus musculus]; colon high expression [Mus musculus]; harderian gland high expression [Mus musculus]; heart low expression [Mus musculus]; HEK-293 cell [Homo sapiens]; kidney moderate expression [Mus musculus]; liver [Rattus norvegicus]; liver moderate expression [Mus musculus]; lung moderate expression [Mus musculus]; olfactory epithelium the enzyme is highly enriched in olfactory mucosal epithelium [Mus musculus]; skeletal muscle low expression [Mus musculus]; small intestine high expression [Mus musculus]; spleen high expression [Mus musculus]; stomach moderate expression [Mus musculus]; testis moderate expression [Mus musculus]; thymus high expression [Mus musculus]
Post-translational modification: glycoprotein [Homo sapiens, Mus musculus]; nitrosylation nitrosylation on tyrosine residues Y356 and Y366 [Mus musculus]
Subunits: tetramer or hexamer [Homo sapiens, Rattus norvegicus, Mus musculus]
Names used: dihydrosphingosine phosphate lyase [Homo sapiens, Rattus norvegicus, Mus musculus]; Dpl1 [Homo sapiens, Rattus norvegicus, Mus musculus]; S1P lyase [Homo sapiens, Rattus norvegicus, Mus musculus]; sphingosine 1-phosphate lyase [Homo sapiens, Rattus norvegicus, Mus musculus]; SPL [Homo sapiens, Rattus norvegicus, Mus musculus]

Bandhuvula, P.; Honbo, N.; Wang, G.Y.; Jin, Z.Q.; Fyrst, H.; Zhang, M.; Borowsky, A.D.; Dillard, L.; Karliner, J.S.; Saba, J.D. S1P lyase: a novel therapeutic target for ischemia-reperfusion injury of the heart (2011), Am. J. Physiol. Heart Circ. Physiol., 300, H1753-H1761.
Organisms: Mus musculus
Substrates and products: omega-(7-nitro-2-1,3-benzoxadiazol-4-yl)-D-erythro-sphingosine 1-phosphate => phosphoethanolamine + omega-(7-nitro-2-1,3-benzoxadiazol-4-yl)-D-erythro-(2E)-hexadecenal
Cofactors: pyridoxal 5'-phosphate
Inhibitors (-): 1-{5-[(1R,2S,3R)-1,2,3,4-tetrahydroxybutyl]-1H-imidazol-2-yl}ethanone (when given overnight at 25 mg/l in drinking water, tetrahydroxybutylimidazole raises sphingosine 1-phosphate levels and reduces SPL activity)
Function: malfunction (hearts of heterozygous SPL knockout mice exhibit reduced SPL activity, elevated sphingosine 1-phosphate levels, smaller infarct size, and increased functional recovery after ischemia-reperfusion injury compared with littermate controls); physiological function (SPL contributes to oxidative stress by depleting sphingosine 1-phosphate pools available for cardioprotective signaling)
Expression: up-regulated (basal SPL activity is low in wild type cardiac tissue but is activated 3fold in response to 50 min of ischemia)
Source tissue: heart
Application: medicine (S1P lyase is a therapeutic target for ischemia-reperfusion injury of the heart)
Names used: S1P lyase; SPL

Berdyshev, E.V.; Goya, J.; Gorshkova, I.; Prestwich, G.D.; Byun, H.S.; Bittman, R.; Natarajan, V. Characterization of sphingosine-1-phosphate lyase activity by electrospray ionization-liquid chromatography/tandem mass spectrometry quantitation of (2E)-hexadecenal (2011), Anal. Biochem., 408, 12-18.
Organisms: Mus musculus
Substrates and products: sphingosine 1-phosphate => phosphoethanolamine + (2E)-hexadecenal; sphingosine-1-phosphate => phosphoethanolamine + (2E)-hexadecenal
Cofactors: pyridoxal 5'-phosphate
Inhibitors (-): FTY720 (40% inhibition at 0.03 mM)
IC50: 0.0524 mM for FTY720 (in 35 mM potassium phosphate buffer (pH 7.4), 0.6 mM EDTA, 70 mM sucrose, 36 mM sodium fluoride, 0.57 mM pyridoxal 5'-phosphate, at 37°C)
KM: 0.0057 mM for sphingosine 1-phosphate (in 35 mM potassium phosphate buffer (pH 7.4), 0.6 mM EDTA, 70 mM sucrose, 36 mM sodium fluoride, 0.57 mM pyridoxal 5'-phosphate, at 37°C)
Localisation: microsome
Names used: S1P lyase; S1PL; sphingosine-1-phosphate lyase

Ito, H.; Yoshida, K.; Murakami, M.; Hagiwara, K.; Sasaki, N.; Kobayashi, M.; Takagi, A.; Kojima, T.; Sobue, S.; Suzuki, M.; Tamiya-Koizumi, K.; Nakamura, M.; Banno, Y.; Nozawa, Y.; Murate, T. Heterogeneous sphingosine-1-phosphate lyase gene expression and its regulatory mechanism in human lung cancer cell lines (2011), Biochim. Biophys. Acta, 1811, 119-128.
Organisms: Homo sapiens
Substrates and products: dihydrosphingosine 1-phosphate -> phosphoethanolamine + palmitaldehyde
Cofactors: pyridoxal 5'-phosphate
Expression: up-regulated (high SPL transcription of H1155 cells is regulated by specificity protein 1 and GATA-4 protein/specificity protein 1 complex formation)
Source tissue: NCI-H1155 cell; NCI-H1299 cell; NCI-H157 cell; NCI-H2347 cell; NCI-H460 cell
Subunits: x * 63000, SDS-PAGE; x * 63500, calculated from amino acid sequence
Molecular weight: 63000 Da (x * 63000, SDS-PAGE); 63500 Da (x * 63500, calculated from amino acid sequence)
Names used: sphingosine 1-phosphate lyase; sphingosine-1-phosphate lyase; SPL

Kumar, A.; Oskouian, B.; Fyrst, H.; Zhang, M.; Paris, F.; Saba, J.D. S1P lyase regulates DNA damage responses through a novel sphingolipid feedback mechanism (2011), Cell Death Dis., 2, e119.
Organisms: Mus musculus
Substrates and products: sphingosine 1-phosphate => phosphoethanolamine + (2E)-hexadecenal
Cofactors: pyridoxal 5'-phosphate
Function: malfunction (downregulation/inhibition of SPL prevents premature cell cycle progression and mitotic death. Oral administration of an SPL inhibitor to mice prolonges their survival after exposure to a lethal dose (10Gy) of total body ionizing radiation); metabolism (S1P lyase catalyzes the irreversible degradation of sphingosine 1-phosphate in the final step of sphingolipid metabolism); physiological function (SPL modulates the kinetics of DNA repair, speed of recovery from G2 cell cycle arrest and the extent of apoptosis after ionizing radiation. SPL expression affects the Cdk1-cyclin B complex)
Source tissue: NIH-3T3 cell
Names used: S1P lyase; SPL

Berdyshev, E.V.; Gorshkova, I.; Usatyuk, P.; Kalari, S.; Zhao, Y.; Pyne, N.J.; Pyne, S.; Sabbadini, R.A.; Garcia, J.G.; Natarajan, V. Intracellular S1P generation is essential for S1P-induced motility of human lung endothelial cells: role of sphingosine kinase 1 and S1P lyase (2011), PLoS ONE, 6, e16571.
Organisms: Homo sapiens
Substrates and products: sphingosine 1-phosphate -> phosphoethanolamine + (2E)-hexadecenal
Cofactors: pyridoxal 5'-phosphate
Inhibitors (-): 4-deoxypyridoxine
Function: malfunction (inhibition of S1PL with 4-deoxypyridoxine or knockdown of S1PL with siRNA increases intracellular sphingosine-1-phosphate 3fold, potentiates motility of HPAEC cells to extracellular sphingosine-1-phosphate or serum, and augments activated Rac1 as well as stimulates Rac1 and IQGAP1 translocation to the cell periphery)
Source tissue: HPAEC cell; pulmonary artery endothelial cell
Names used: S1P lyase; S1PL; sphingosine-1-phosphate lyase

Huwiler, A.; Bourquin, F.; Kotelevets, N.; Pastukhov, O.; Capitani, G.; Gruetter, M.G.; Zangemeister-Wittke, U. A prokaryotic S1P lyase degrades extracellular S1P in vitro and in vivo: implication for treating hyperproliferative disorders (2011), PLoS ONE, 6, e22436.
Organisms: Symbiobacterium thermophilum
Substrates and products: sphingosine 1-phosphate -> phosphoethanolamine + (2E)-hexadecenal (SPL from Symbiobacterium thermophilum degrades extracellular sphingosine 1-phosphate in vitro and in blood)
Cofactors: pyridoxal 5'-phosphate
Function: physiological function (in renal mesangial cells, endothelial cells, breast (MCF-7) and colon (HCT 116) carcinoma cells, wild type SPL from Symbiobacterium thermophilum disrupts MAPK phosphorylation stimulated by exogenous sphingosine 1-phosphate. Under in vivo conditions SPL from Symbiobacterium thermophilum inhibits tumor cell-induced angiogenesis as an sphingosine 1-phosphate-dependent process)
Variants: K311A (inactive)
Subunits: x * 55000, SDS-PAGE
Molecular weight: 55000 Da (x * 55000, SDS-PAGE)
Cloning: expressed in Escherichia coli
Names used: S1P lyase; SPL

Bourquin, F.; Capitani, G.; Gruetter, M.G. PLP-dependent enzymes as entry and exit gates of sphingolipid metabolism (2011), Protein Sci., 20, 1492-1508.
Organisms: Homo sapiens, Myxococcus xanthus, Saccharomyces cerevisiae, Symbiobacterium thermophilum
Substrates and products: sphingosine 1-phosphate => phosphoethanolamine + (2E)-hexadecenal [Homo sapiens, Saccharomyces cerevisiae, Myxococcus xanthus, Symbiobacterium thermophilum]
Cofactors: pyridoxal 5'-phosphate (dependent on) [Homo sapiens, Saccharomyces cerevisiae, Myxococcus xanthus, Symbiobacterium thermophilum]
Inhibitors (-): 1-deoxydihydrosphingosine 1-phosphonate [Homo sapiens, Myxococcus xanthus, Saccharomyces cerevisiae, Symbiobacterium thermophilum]; 2-acetyl-4-tetrahydroxybutyl-imidazole [Homo sapiens, Myxococcus xanthus, Saccharomyces cerevisiae, Symbiobacterium thermophilum]; 2-vinyldihydro-sphingosine 1-phosphate [Homo sapiens, Myxococcus xanthus, Saccharomyces cerevisiae, Symbiobacterium thermophilum]; Ca2+ [Homo sapiens, Myxococcus xanthus, Saccharomyces cerevisiae, Symbiobacterium thermophilum]; FTY720 (also called fingolimod) [Homo sapiens, Myxococcus xanthus, Saccharomyces cerevisiae, Symbiobacterium thermophilum]; LX2931 [Homo sapiens, Myxococcus xanthus, Saccharomyces cerevisiae, Symbiobacterium thermophilum]; threo-dihydro-sphingosine 1-phosphate [Homo sapiens, Myxococcus xanthus, Saccharomyces cerevisiae, Symbiobacterium thermophilum]; Zn2+ [Homo sapiens, Myxococcus xanthus, Saccharomyces cerevisiae, Symbiobacterium thermophilum]
Function: metabolism (SPL functions as the exit gate of the sphingolipid metabolism) [Homo sapiens, Saccharomyces cerevisiae, Myxococcus xanthus, Symbiobacterium thermophilum]; physiological function (SPL plays a crucial role in the migration of T-cells from lymphoid tissues by maintaining the sphingosine 1-phosphate gradient necessary for T-cells to egress from the lymph nodes into the blood stream. SPL plays a central role in neutrophil egress from blood to tissues. SPL is a central and crucial regulator of lipid homeostasis. SPL activity is linked to an increase in CER levels in response to stress factors and is involved in apoptosis) [Homo sapiens]
Expression: down-regulated (SGPL1 gene expression is downregulated in colon cancer and is upregulated in certain malignant tissues, for example, in ovarian cancers as well as in the skin of patients suffering from atopic dermatitis) [Homo sapiens]
Localisation: membrane [Homo sapiens, Saccharomyces cerevisiae, Myxococcus xanthus, Symbiobacterium thermophilum]
Source tissue: colon [Homo sapiens]; intestine [Homo sapiens]; liver [Homo sapiens]; the human SGPL1 gene is ubiquitously expressed with the exception of erythrocytes and platelets and its expression is linked to tissues undergoing rapid cell turnover [Homo sapiens]; thymus [Homo sapiens]
Variants: H129A (the mutation drastically impairs enzyme activity) [Saccharomyces cerevisiae, Symbiobacterium thermophilum]; Y105F (inactive) [Saccharomyces cerevisiae]; Y174F (the mutant is partially active) [Saccharomyces cerevisiae]
Names used: Dpl1p [Saccharomyces cerevisiae]; sphingosine-1-phosphate lyase [Homo sapiens, Saccharomyces cerevisiae, Myxococcus xanthus, Symbiobacterium thermophilum]; SPL [Homo sapiens, Saccharomyces cerevisiae, Myxococcus xanthus, Symbiobacterium thermophilum]

Bourquin, F.; Riezman, H.; Capitani, G.; Gruetter, M.G. Structure and function of sphingosine-1-phosphate lyase, a key enzyme of sphingolipid metabolism (2010), Structure, 18, 1054-1065.
Organisms: Homo sapiens, Saccharomyces cerevisiae, Symbiobacterium thermophilum
Protein: SGPL1 (O95470) [Homo sapiens]; STH1274 (Q67PY4) [Symbiobacterium thermophilum]
Substrates and products: sphingosine 1-phosphate => phosphoethanolamine + (2E)-hexadecenal [Saccharomyces cerevisiae, Homo sapiens, Symbiobacterium thermophilum]
Cofactors: pyridoxal 5'-phosphate [Saccharomyces cerevisiae, Homo sapiens, Symbiobacterium thermophilum]
Inhibitors (-): 2-acetyl-4-tetrahydroxybutylimidazole [Homo sapiens, Saccharomyces cerevisiae, Symbiobacterium thermophilum]
Function: metabolism (sphingosine-1-phosphate lyase is a key enzyme of sphingolipid metabolism) [Saccharomyces cerevisiae, Homo sapiens, Symbiobacterium thermophilum]
Subunits: dimer (x-ray crystallography) [Saccharomyces cerevisiae, Homo sapiens, Symbiobacterium thermophilum]
Crystal structure: sitting drop vapor diffusion method [Saccharomyces cerevisiae, Symbiobacterium thermophilum]
Cloning: expressed in Escherichia coli [Saccharomyces cerevisiae, Symbiobacterium thermophilum]
Names used: Dpl1p [Saccharomyces cerevisiae]; sphingosine-1-phosphate lyase [Saccharomyces cerevisiae, Homo sapiens, Symbiobacterium thermophilum]; SPL [Saccharomyces cerevisiae, Homo sapiens, Symbiobacterium thermophilum]

Billich, A.; Beerli, C.; Bergmann, R.; Bruns, C.; Loetscher, E. Cellular assay for the characterization of sphingosine-1-phosphate lyase inhibitors (2013), Anal. Biochem., 434, 247-253.
Organisms: Homo sapiens
Function: physiological function (silencing or inhibition of sphingosine-1-phosphate lyase with short interfering RNA or active site-directed inhibitors in cultured mammalian cells does not cause a relevant increase of sphingosine-1-phosphate in the cells. The addition of sphingosine to cultures of cell lines or primary cells provides a source of intracellular sphingosine-1-phosphate that is susceptible to degradation by the lyase and, hence, increases on inhibition or silencing of the enzyme)
Source tissue: A-549 cell; HEK-293 cell
Application: analysis (the addition of sphingosine to cultures of cell lines or primary cells provides a source of intracellular sphingosine 1-phosphate that is susceptible to degradation by the lyase and, hence, increases on inhibition or silencing of the enzyme. Development of a biochemical assay optimized with respect to sphingosine concentration, incubation time, and cell density and establishment for routine use with HEK293 cells. The assay is suitable for the testing of novel active site-directed sphongosine-1-phosphate lyase inhibitors)

Smith, G.S.; Kumar, A.; Saba, J.D. Sphingosine phosphate lyase regulates murine embryonic stem cell proliferation and pluripotency through an S1P2/STAT3 signaling pathway (2013), Biomolecules, 3, 351-368.
Organisms: Mus musculus
Function: physiological function (sphingosine phosphate lyase knockdown via short hairpin RNA in embryonic stem cells shows a 5fold increase in cellular sphingosine 1-phosphate levels, increased proliferation rates and high expression of cell surface pluripotency markers SSEA1 and OCT4 compared to vector control cells. Knockdown cells show robust activation of STAT3 and a 10fold increase in S1P2 expression. Inhibition of S1P2 or STAT3 reverses the proliferation and pluripotency phenotypes of knockdown cells. Inhibition of S1P2 attenuates, in a dose-dependent fashion, the high levels of OCT4 and STAT3 activation. Knockdown cells are capable of generating embryoid bodies from which muscle stem cells, called satellite cells, can be isolated)
Source tissue: embryonic stem cell (high expression rate)

Gatfield, J.; Monnier, L.; Studer, R.; Bolli, M.H.; Steiner, B.; Nayler, O. Sphingosine-1-phosphate (S1P) displays sustained S1P1 receptor agonism and signaling through S1P lyase-dependent receptor recycling (2014), Cell. Signal., 26, 1576-1588.
Organisms: Homo sapiens
Source tissue: HUVEC cell (inhibition of sphingosine-1-phosphate lyase activity rendes sphingosine 1-phosphate an efficient S1P1 receptor internalizing compound and abrogated sphingosine-1-phosphate-mediated sustained signaling, suggesting that sphingosine-1-phosphate lyase by facilitating S1P1 receptor recycling is essential for sphingosine-1-phosphate-mediated sustained signaling, and that synthetic agonists are functional antagonists because they are not sphingosine-1-phosphate lyase substrates)
Application: medicine (inhibition of sphingosine-1-phosphate lyase activity rendes sphingosine 1-phosphate an efficient S1P1 receptor internalizing compound and abrogated sphingosine-1-phosphate-mediated sustained signaling, suggesting that sphingosine-1-phosphate lyase by facilitating S1P1 receptor recycling is essential for sphingosine-1-phosphate-mediated sustained signaling, and that synthetic agonists are functional antagonists because they are not sphingosine-1-phosphate lyase substrates)